Pathway figure: Interconnected processes of (i) S1P synthesis and degradation within the sphingomyelin/salvage pathway, (ii) S1P export and (iii) signaling through binding to five specific G-protein-coupled receptors, S1PR1-5
Paper: Sphingosine 1-phosphate signaling in bone remodeling: multifaceted roles and therapeutic potential. Anastasia Meshcheryakova, et al. Expert Opin Ther Targets. 2017 Jul 3;21(7):725-737. PMC5470107, F2
Possible Homo sapiens genes, matched automatically to the figure's text: SPNS2, S1PR5, S1PR1, S1PR3, S1PR4, S1PR2, RHO, SPP1, SPP2, SPHK2, SPHK1

Caption: Interconnected processes of (i) S1P synthesis and degradation within the sphingomyelin/salvage pathway, (ii) S1P export and (iii) signaling through binding to five specific G-protein-coupled receptors, S1PR1-5. S1P can function as an autocrine, intracrine, paracrine, or endocrine bioactive mediator. Both osteoblasts and osteoclasts are among the cells which are able to produce, secrete, and respond to S1P.S1P, sphingosine 1-phosphate; S1PR, sphingosine 1-phosphate receptor; SPHK, sphingosine kinase; SPP, sphingosine-1-phosphate phosphatase; LPP, lipid phosphate phosphatase; SPL,sphingosine-1-phosphate lyase; SPNS2, spinster homolog 2; HDL, high-density lipoprotein; PLC, phospholipase C; PI3K, phosphoinositide 3-kinase; Ras, rat sarcoma; Rho, ras homolog; ERK,extracellular-signal regulated kinase; JNK, c-Jun N-terminal kinase; MAPK, mitogen-activated protein kinase.
